Data on one enzyme class from the literature (BRENDA) (part 6 of 7)
Reaction: 2 glutathione +
Reaction and mechanism in Brassica napus: 2 glutathione + dehydroascorbate = glutathione disulfide + ascorbate (the reaction of DHAR proceeds by a bi-uni-uni-uniping-pong enzymatic mechanism. In step 1, the DHA molecule is bound to the catalytic cysteine residue of the reduced form of DHAR (DHAR-S-) and is reduced to ascorbate. This reduction involves nucleophilic attack by the catalytic cysteine residue and the formation of cysteine sulfenic acid (sulfenylated DHAR, DHAR-SOH). In step 2, the reactive sulfenic acid at the catalytic cysteine residue reacts with GSH bound at the G-site and generates the mixed disulfide (DHAR-S-SG). Subsequently, the second GSH molecule binds to the H-site and may be de-protonated to GS-. Then, the GSH bound with the catalytic cysteine residue is removed by the nucleophilic attack of GS- at the H-site. As a result, a catalytic cysteine residue is reduced and one molecule of glutathione disulfide (GSSG) is released (step 3). Unlike most other GSTs, DHARs have an active-site cysteine in place of serine, and rather than stabilizing the thiolate anion of GSH (GS-), this change confers the capacity for reversible disulfide bond formation with GSH as part of the catalytic mechanism) [Ding 2020]
Natural substrates and products in Brassica napus: 2 glutathione + dehydroascorbate -> glutathione disulfide + ascorbate [Ding 2020]
Substrates and products in Brassica napus: while the reduction of dehydroascorbate (DHA) to ascorbate can occur chemically at significant rates, DHAR is able to accelerate the reaction, in both cases reduced glutathione (GSH) is used as the reductant [Ding 2020]
Function in Brassica napus: evolution (DHA reductase (DHAR) belongs to the glutathione S-transferase (GST) superfamily. Unlike most other GSTs, DHARs have an active-site cysteine in place of serine, and rather than stabilizing the thiolate anion of GSH (GS-), this change confers the capacity for reversible disulfide bond formation with GSH as part of the catalytic mechanism) [Ding 2020]; malfunction (site-directed mutagenesis of the catalytic cysteine abolishes DHAR activity) [Ding 2020]; metabolism (the ascorbate-glutathione pathway is recognized to be a key player in H2O2 metabolism, in which reduced glutathione (GSH) regenerates ascorbate by reducing dehydroascorbate (DHA), either chemically or via DHA reductase (DHAR). Importance of DHAR in coupling the ascorbate and glutathione pools with H2O2 metabolism, together with its functions in plant defense, growth, and development. The ascorbate-glutathione (or Foyer-Halliwell-Asada) pathway plays a central role in H2O2 detoxification in plants and operates in the cytosol, chloroplasts, mitochondria and peroxisomes. Although GSH oxidation is potentially mediated by some glutathione-transferases (GSTs) and peroxiredoxins (PRXs), DHAR is identified as being a key player in ensuring GSH oxidation during oxidative stress) [Ding 2020]; DHARs have a monomeric state that is unlike most GSTs [Ding 2020]; physiological function (pivotal function of dehydroascorbate reductase in glutathione homeostasis in plants. DHAR is important in maintaining the ascorbate pool and its redox state. Although some GSTs and peroxiredoxins may contribute to GSH oxidation, analysis of Arabidopsis dhar mutants has identified the key role of DHAR in coupling H2O2 to GSH oxidation. The enzyme has important roles in ascorbate regeneration and in responses to environmental stress. The enzyme is important in coupling the ascorbate and glutathione pools with H2O2 metabolism) [Ding 2020]
Expression in Brassica napus: up-regulated (after priming seeds of Brassica napus with PEG, the DHAR protein abundance is upregulated during subsequent germination) [Ding 2020]
Localisation in Brassica napus: cytosol [Ding 2020]; isozymes can occur in chloroplast, mitochondrion, cytosol, and peroxisome. DHA generated in cellular compartments lacking DHAR may be transported to the cytosol for re-reduction through plasma membrane carriers [Ding 2020]
Source tissue in Brassica napus: leaf [Ding 2020]
Variants in Brassica napus: site-directed mutagenesis of the catalytic cysteine abolishes DHAR activity [Ding 2020]
Subunits in Brassica napus: monomer (DHARs have a monomeric state that is unlike most GSTs. The enzyme consists of two domains. The N-terminal domain contains residues responsible for GSH binding (the G-site), which is structurally similar to, and has evolved from, the thioredoxin fold, whilst the C-terminal alpha-helical domain provides the majority of the binding site for the hydrophobic substrate (the H-site)) [Ding 2020]
Reaction and mechanism in Pisum sativum: 2 glutathione + dehydroascorbate = glutathione disulfide + ascorbate (the reaction of DHAR proceeds by a bi-uni-uni-uniping-pong enzymatic mechanism. In step 1, the DHA molecule is bound to the catalytic cysteine residue of the reduced form of DHAR (DHAR-S-) and is reduced to ascorbate. This reduction involves nucleophilic attack by the catalytic cysteine residue and the formation of cysteine sulfenic acid (sulfenylated DHAR, DHAR-SOH). In step 2, the reactive sulfenic acid at the catalytic cysteine residue reacts with GSH bound at the G-site and generates the mixed disulfide (DHAR-S-SG). Subsequently, the second GSH molecule binds to the H-site and may be de-protonated to GS-. Then, the GSH bound with the catalytic cysteine residue is removed by the nucleophilic attack of GS- at the H-site. As a result, a catalytic cysteine residue is reduced and one molecule of glutathione disulfide (GSSG) is released (step 3). Unlike most other GSTs, DHARs have an active-site cysteine in place of serine, and rather than stabilizing the thiolate anion of GSH (GS-), this change confers the capacity for reversible disulfide bond formation with GSH as part of the catalytic mechanism) [Ding 2020]
Natural substrates and products in Pisum sativum: 2 glutathione + dehydroascorbate -> glutathione disulfide + ascorbate [Ding 2020]
Substrates and products in Pisum sativum: while the reduction of dehydroascorbate (DHA) to ascorbate can occur chemically at significant rates, DHAR is able to accelerate the reaction, in both cases reduced glutathione (GSH) is used as the reductant [Ding 2020]
Function in Pisum sativum: evolution (DHA reductase (DHAR) belongs to the glutathione S-transferase (GST) superfamily. Unlike most other GSTs, DHARs have an active-site cysteine in place of serine, and rather than stabilizing the thiolate anion of GSH (GS-), this change confers the capacity for reversible disulfide bond formation with GSH as part of the catalytic mechanism) [Ding 2020]; malfunction (site-directed mutagenesis of the catalytic cysteine abolishes DHAR activity) [Ding 2020]; metabolism (the ascorbate-glutathione pathway is recognized to be a key player in H2O2 metabolism, in which reduced glutathione (GSH) regenerates ascorbate by reducing dehydroascorbate (DHA), either chemically or via DHA reductase (DHAR). Importance of DHAR in coupling the ascorbate and glutathione pools with H2O2 metabolism, together with its functions in plant defense, growth, and development. The ascorbate-glutathione (or Foyer-Halliwell-Asada) pathway plays a central role in H2O2 detoxification in plants and operates in the cytosol, chloroplasts, mitochondria and peroxisomes. Although GSH oxidation is potentially mediated by some glutathione-transferases (GSTs) and peroxiredoxins (PRXs), DHAR is identified as being a key player in ensuring GSH oxidation during oxidative stress) [Ding 2020]; physiological function (pivotal function of dehydroascorbate reductase in glutathione homeostasis in plants. DHAR is important in maintaining the ascorbate pool and its redox state. Although some GSTs and peroxiredoxins may contribute to GSH oxidation, analysis of Arabidopsis dhar mutants has identified the key role of DHAR in coupling H2O2 to GSH oxidation. The enzyme has important roles in ascorbate regeneration and in responses to environmental stress. The enzyme is important in coupling the ascorbate and glutathione pools with H2O2 metabolism) [Ding 2020]
Localisation in Pisum sativum: apoplast [Ding 2020]; mitochondrion [Ding 2020]; in Pisum sativum, DHAR isozymes are reported to localize in peroxisomes, mitochondria, and the apoplast. DHA generated in cellular compartments lacking DHAR may be transported to the cytosol for re-reduction through plasma membrane carriers [Ding 2020]; peroxisome [Ding 2020]
Source tissue in Pisum sativum: leaf [Ding 2020]
Variants in Pisum sativum: site-directed mutagenesis of the catalytic cysteine abolishes DHAR activity [Ding 2020]
Subunits in Pisum sativum: the enzyme consists of two domains. The N-terminal domain contains residues responsible for GSH binding (the G-site), which is structurally similar to, and has evolved from, the thioredoxin fold, whilst the C-terminal alpha-helical domain provides the majority of the binding site for the hydrophobic substrate (the H-site) [Ding 2020]
Reaction and mechanism in Avena sativa: 2 glutathione + dehydroascorbate = glutathione disulfide + ascorbate (the reaction of DHAR proceeds by a bi-uni-uni-uniping-pong enzymatic mechanism. In step 1, the DHA molecule is bound to the catalytic cysteine residue of the reduced form of DHAR (DHAR-S-) and is reduced to ascorbate. This reduction involves nucleophilic attack by the catalytic cysteine residue and the formation of cysteine sulfenic acid (sulfenylated DHAR, DHAR-SOH). In step 2, the reactive sulfenic acid at the catalytic cysteine residue reacts with GSH bound at the G-site and generates the mixed disulfide (DHAR-S-SG). Subsequently, the second GSH molecule binds to the H-site and may be de-protonated to GS-. Then, the GSH bound with the catalytic cysteine residue is removed by the nucleophilic attack of GS- at the H-site. As a result, a catalytic cysteine residue is reduced and one molecule of glutathione disulfide (GSSG) is released (step 3). Unlike most other GSTs, DHARs have an active-site cysteine in place of serine, and rather than stabilizing the thiolate anion of GSH (GS-), this change confers the capacity for reversible disulfide bond formation with GSH as part of the catalytic mechanism) [Ding 2020]
Natural substrates and products in Avena sativa: 2 glutathione + dehydroascorbate -> glutathione disulfide + ascorbate [Ding 2020]
Substrates and products in Avena sativa: while the reduction of dehydroascorbate (DHA) to ascorbate can occur chemically at significant rates, DHAR is able to accelerate the reaction, in both cases reduced glutathione (GSH) is used as the reductant [Ding 2020]
Function in Avena sativa: evolution (DHA reductase (DHAR) belongs to the glutathione S-transferase (GST) superfamily. Unlike most other GSTs, DHARs have an active-site cysteine in place of serine, and rather than stabilizing the thiolate anion of GSH (GS-), this change confers the capacity for reversible disulfide bond formation with GSH as part of the catalytic mechanism) [Ding 2020]; malfunction (site-directed mutagenesis of the catalytic cysteine abolishes DHAR activity) [Ding 2020]; metabolism (the ascorbate-glutathione pathway is recognized to be a key player in H2O2 metabolism, in which reduced glutathione (GSH) regenerates ascorbate by reducing dehydroascorbate (DHA), either chemically or via DHA reductase (DHAR). Importance of DHAR in coupling the ascorbate and glutathione pools with H2O2 metabolism, together with its functions in plant defense, growth, and development. The ascorbate-glutathione (or Foyer-Halliwell-Asada) pathway plays a central role in H2O2 detoxification in plants and operates in the cytosol, chloroplasts, mitochondria and peroxisomes. Although GSH oxidation is potentially mediated by some glutathione-transferases (GSTs) and peroxiredoxins (PRXs), DHAR is identified as being a key player in ensuring GSH oxidation during oxidative stress) [Ding 2020]; physiological function (pivotal function of dehydroascorbate reductase in glutathione homeostasis in plants. DHAR is important in maintaining the ascorbate pool and its redox state. Although some GSTs and peroxiredoxins may contribute to GSH oxidation, analysis of Arabidopsis dhar mutants has identified the key role of DHAR in coupling H2O2 to GSH oxidation. The enzyme has important roles in ascorbate regeneration and in responses to environmental stress. The enzyme is important in coupling the ascorbate and glutathione pools with H2O2 metabolism) [Ding 2020]
Localisation in Avena sativa: apoplast [Ding 2020]; cytosol [Ding 2020]; DHA generated in cellular compartments lacking DHAR may be transported to the cytosol for re-reduction through plasma membrane carriers [Ding 2020]
Source tissue in Avena sativa: leaf [Ding 2020]
Variants in Avena sativa: site-directed mutagenesis of the catalytic cysteine abolishes DHAR activity [Ding 2020]
Subunits in Avena sativa: the enzyme consists of two domains. The N-terminal domain contains residues responsible for GSH binding (the G-site), which is structurally similar to, and has evolved from, the thioredoxin fold, whilst the C-terminal alpha-helical domain provides the majority of the binding site for the hydrophobic substrate (the H-site) [Ding 2020]
Substrates and products in Taiwanofungus camphoratus: glutathione + dehydroascorbate -> glutathione disulfide + ascorbate [Ken 2009]
KM in Taiwanofungus camphoratus: 1.85 mM for dehydroascorbate [Ken 2009]
kcat in Taiwanofungus camphoratus: 21.51 s-1 for dehydroascorbate [Ken 2009]
kcat/KM in Taiwanofungus camphoratus: 11.62 mM-1 s-1 for dehydroascorbate [Ken 2009]
Subunits in Taiwanofungus camphoratus: monomer (electrospray ionization quadrupole-time-of-flight (ESI Q-TOF), 1 * 15000 Da (His-tagged fusion protein)) [Ken 2009]
Molecular weight in Taiwanofungus camphoratus: 11000 Da (calculated from cDNA) [Ken 2009]; 15000 Da (SDS-PAGE and electrospray ionization quadrupole-time-of-flight (ESI Q-TOF), His-tagged fusion protein) [Ken 2009]
pH optimum in Taiwanofungus camphoratus: 7.4 (assay at) [Ken 2009]
pH range in Taiwanofungus camphoratus: 6-10 [Ken 2009]
Temperature optimum in Taiwanofungus camphoratus: 37 °C (assay at) [Ken 2009]
Thermal stability in Taiwanofungus camphoratus: 100 °C (the half-life of deactivation of the enzyme at 100°C is 8.5 min, and its thermal inactivation rate constant Kd is 0.0652/min) [Ken 2009]
Cloning in Taiwanofungus camphoratus: the coding region is expressed as a His-tagged fusion protein in Escherichia coli [Ken 2009]
Purification in Taiwanofungus camphoratus: functional TcGrx is purified by Ni2+-nitrilotriacetic acid sepharose [Ken 2009]
Natural substrates and products in Malpighia glabra: 2 glutathione + dehydroascorbate -> glutathione disulfide + ascorbate [Eltelib 2011]
Function in Malpighia glabra: transcriptional regulation of DHAR, overview [Eltelib 2011]; physiological function (monodehydroascorbate reductase and dehydroascorbate reductase are key enzymes of the ascorbate-glutathione cycle that maintain reduced pools of ascorbic acid and serve as important antioxidants) [Eltelib 2011]
Expression in Malpighia glabra: down-regulated (under dark conditions, there is a sharp and significant decline in the total and reduced ascorbate contents, accompanied by a decrease in the level of transcripts and enzyme activities of the two genes in acerola leaves) [Eltelib 2011]; up-regulated (DHAR transcript and enzyme activity are significantly up-regulated in the leaves of acerola under cold and salt stress conditions) [Eltelib 2011]
Localisation in Malpighia glabra: cytosol [Eltelib 2011]
Source tissue in Malpighia glabra: fruit (ripening, expression analysis, transcript level of DHAR is highest at the intermediate stage of fruit ripening, overview) [Eltelib 2011]; leaf [Eltelib 2011]; under dark conditions, there is a sharp and significant decline in the total and reduced ascorbate contents, accompanied by a decrease in the level of transcripts and enzyme activities of the two genes in acerola leaves [Eltelib 2011]
pH optimum in Malpighia glabra: 7 (assay at) [Eltelib 2011]
Temperature optimum in Malpighia glabra: 25 °C (assay at) [Eltelib 2011]
Cloning in Malpighia glabra: gene encoding DHAr, DNA and amino acid sequence determination and analysis, phylogenetic tree [Eltelib 2011]
Natural substrates and products in Brachypodium distachyon / Pinus taeda: glutathione + dehydroascorbate -> glutathione disulfide + ascorbate [Zhang 2015]
Localisation in Brachypodium distachyon / Pinus taeda: chloroplast [Zhang 2015]; cytoplasm [Zhang 2015]
Source tissue in Brachypodium distachyon / Pinus taeda: leaf [Zhang 2015]; root [Zhang 2015]; stem [Zhang 2015]
pH optimum in Brachypodium distachyon / Pinus taeda: 8 [Zhang 2015]
pH range in Brachypodium distachyon / Pinus taeda: 5.5-10 (the enzyme almost completely loses its activity below pH 5.5 or above pH 10.0) [Zhang 2015]
Temperature range in Brachypodium distachyon / Pinus taeda: 25-50 °C (the enzyme retains more than 45% of its maximum enzymatic activity between 25 and 50°C) [Zhang 2015]
Cloning in Brachypodium distachyon / Pinus taeda: expressed in Escherichia coli BL21(DE3) cells [Zhang 2015]
Purification in Brachypodium distachyon / Pinus taeda: Ni Sepharose column chromatography [Zhang 2015]
Reaction and mechanism in Sus scrofa: 2 glutathione + dehydroascorbate = glutathione disulfide + ascorbate (catalytic mechanism) [Washburn 1999]
Substrates and products in Sus scrofa: GSH + dehydroascorbate -> GSSG + ascorbate [Washburn 1999]; glutathione-dependent dehydroascorbate reductase activity of thioltransferase (glutaredoxin) [Washburn 1999]
Inhibitors (-) in Sus scrofa: iodoacetamide [Washburn 1999]
KM in Sus scrofa: 0.32 mM for dehydroascorbate (glutathione-dependent dehydroascorbate reductase activity of thioltransferase (glutaredoxin)) [Washburn 1999]; 0.51 mM for dehydroascorbate (glutathione-dependent dehydroascorbate reductase activity of thioltransferase (glutaredoxin), C25S mutant) [Washburn 1999]; 3.7 mM for GSH (glutathione-dependent dehydroascorbate reductase activity of thioltransferase (glutaredoxin)) [Washburn 1999]; 5.2 mM for GSH (glutathione-dependent dehydroascorbate reductase activity of thioltransferase (glutaredoxin), C25S mutant) [Washburn 1999]
Source tissue in Sus scrofa: liver [Washburn 1999]
Variants in Sus scrofa: C25S (has equivalent specificity constants for dehydroascorbate and GSH, but may have a different catalytic mechanism) [Washburn 1999]
Substrates and products in Nicotiana tabacum: glutathione + dehydroascorbate -> GSSG + ascorbate [Chen 2006]
Specific activity in Nicotiana tabacum: activity of dehydroascorbate reductase is significantly higher at 30°C, as compared with 20°C in tobacco mosaic virus-inoculated Xanthi-nc tobacco induced for hypersensitive response-type necroses [Kiraly 2008]
Function in Nicotiana tabacum: physiological function (chemical compounds that generate reactive oxygen species or directly applied hydrogen peroxide (H2O2) are able to induce hypersensitive response-type necroses in tobacco mosaic virus-inoculated Xanthi-nc tobacco even at high temperatures (e.g. 30°C). Activity of dehydroascorbate reductase is significantly higher at 30°C, as compared with 20°C, suggesting that DHAR might contribute to the inhibition of hypersensitive response-type necroses at 30°C) [Kiraly 2008]
Source tissue in Nicotiana tabacum: leaf [Chen 2006, Kiraly 2008]
pH optimum in Nicotiana tabacum: 7.8 (assay at) [Kiraly 2008]
Temperature optimum in Nicotiana tabacum: 20 °C (assay at) [Kiraly 2008]; 30 °C (assay at, activity significantly higher at 30°C) [Kiraly 2008]
Natural substrates and products in Dioscorea japonica: glutathione + dehydroascorbate -> glutathione disulfide + ascorbate [Xue 2015]
Source tissue in Dioscorea japonica: tuber [Xue 2015]
Variants in Dioscorea japonica: D70A (inactive) [Xue 2015]; H95A (inactive) [Xue 2015]; H97A (the mutant shows wild type activity) [Xue 2015]; Q114H (the mutant shows reduced activity compared to the wild type enzyme) [Xue 2015]
Crystal structure in Dioscorea japonica: in complex with ascorbate, hanging drop vapor diffusion method, using [Xue 2015]
Natural substrates and products in Jatropha curcas: glutathione + dehydroascorbate -> glutathione disulfide + ascorbate [Chang 2017a]
Function in Jatropha curcas: physiological function (expression of the enzyme can effectively enhance the tolerance to oxidative stress by decreasing the accumulation of reactive oxygen species) [Chang 2017a]
Source tissue in Jatropha curcas: leaf [Chang 2017a]
Subunits in Jatropha curcas: x * 23500, SDS-PAGE [Chang 2017a]
pI in Jatropha curcas: 5.8 (calculated from amino acid sequence) [Chang 2017a]
Cloning in Jatropha curcas: expressed in Nicotiana tabacum [Chang 2017a]
Natural substrates and products in Nicotiana benthamiana: 2 glutathione + dehydroascorbate -> glutathione disulfide + ascorbate [Dell'Aglio 2020]
Substrates and products in Nicotiana benthamiana: 2 glutathione + dehydroascorbate -> glutathione disulfide + ascorbate [Dell'Aglio 2020]; the activity of DHARs is coupled to oxidation of glutathione, which is also required for spontaneous, nonenzymatic reduction of DHA to ascorbate; products: ? the activity of DHARs is coupled to oxidation of glutathione, which is also required for spontaneous, nonenzymatic reduction of DHA to ascorbate Arabidopsis thaliana [Dell'Aglio 2020]
Function in Nicotiana benthamiana: malfunction DHAR-downregulated tobacco lines show reduced total ascorbate levels, lower dry weight, and diminished photosynthetic efficiency. DHAR overexpression in tobacco leads to an increase in ascorbate and glutathione concentration, as well as a shift toward the reduced state for glutathione [Dell'Aglio 2020]
Cloning in Nicotiana benthamiana: gene DAHR, DHAR overexpression in tobacco plants [Dell'Aglio 2020]
Natural substrates and products in Cavia porcellus: glutathione + dehydroascorbate -> GSSG + ascorbate (vitamin C-conserving mechanism) [Grimble 1968]
Substrates and products in Cavia porcellus: GSH + dehydroascorbate -> GSSG + ascorbate [Grimble 1968]
Source tissue in Cavia porcellus: adrenal gland [Grimble 1968]; brain [Grimble 1968]; erythrocyte [Grimble 1968]; liver [Grimble 1968]; stomach [Grimble 1968]
Natural substrates and products in Brassica rapa: glutathione + dehydroascorbate -> glutathione disulfide + ascorbate [Shin 2013]
Expression in Brassica rapa: up-regulated (enzyme expression is up-regulated in response to freezing stress) [Shin 2013]
Source tissue in Brassica rapa: leaf [Shin 2013]
Subunits in Brassica rapa: x * 28400, SDS-PAGE [Shin 2013]
Cloning in Brassica rapa: expressed in Arabidopsis thaliana ecotype Columbia [Shin 2013]
Substrates and products in Cucumis sativus: glutathione + dehydroascorbate -> GSSG + ascorbate [Song 2005]
Activators (+) in Cucumis sativus: hydrogen peroxide (the activity of DHAR significantly increases from 1 d after treatment with 0.1 mM and thereafter declines gradually to the control level) [Song 2005]; methyl viologen (the activity of DHAR significantly increases from 1 d after treatment with 0.05 mM and thereafter declines gradually to the control level) [Song 2005]
Thermal stability in Cucumis sativus: 40 °C (the activity of DHAR significantly increases from 1 d after incubation at 40°C and thereafter declines gradually to the control level) [Song 2005]
Substrates and products in Prunus sp.: glutathione + dehydroascorbate -> GSSG + ascorbate [Sofo 2005]
Activators (+) in Prunus sp.: activity is upregulated during water deficit [Sofo 2005]
Source tissue in Prunus sp.: leaf [Sofo 2005]
Substrates and products in Panax ginseng: glutathione + dehydroascorbate -> GSSG + ascorbate [Ali 2005]
Activators (+) in Panax ginseng: no activation with 0.2 mM methyl jasmonate [Ali 2005]
Source tissue in Panax ginseng: root [Ali 2005]
Substrates and products in Panax quinquefolius: glutathione + dehydroascorbate -> GSSG + ascorbate [Ali 2005]
Activators (+) in Panax quinquefolius: methyl jasmonate (0.2 mM, activity increases after methyl jasmonate exposure and remains higher till the 9 days compared to non-treated roots) [Ali 2005]
Source tissue in Panax quinquefolius: root [Ali 2005]
Substrates and products in Medicago sativa: glutathione + dehydroascorbate -> GSSG + ascorbate [Igamberdiev 2006]
Specific activity in Medicago sativa: hemoglobin downregulating lines have significantly higher DHAR than wild type lines, which, in turn, are significantly higher than hemoglobin overexpressing lines, regardless of oxygen pressures [Igamberdiev 2006]
Source tissue in Medicago sativa: root [Igamberdiev 2006]
Substrates and products in Lupinus luteus: glutathione + dehydroascorbate -> GSSG + ascorbate [Garnczarska 2005]
Source tissue in Lupinus luteus: root [Garnczarska 2005]

Enzyme: EC 1.8.5.1: glutathione dehydrogenase (ascorbate).
Protein in Brassica napus: studied in [Ding 2020]
Names used in Brassica napus: dehydroascorbate reductase [Ding 2020]; DHA reductase [Ding 2020]; DHAR [Ding 2020]
Protein in Pisum sativum: studied in [Ding 2020]
Names used in Pisum sativum: dehydroascorbate reductase [Ding 2020]; DHA reductase [Ding 2020]; DHAR [Ding 2020]
Protein in Avena sativa: studied in [Ding 2020]
Names used in Avena sativa: dehydroascorbate reductase [Ding 2020]; DHA reductase [Ding 2020]; DHAR [Ding 2020]
Protein in Taiwanofungus camphoratus: studied in [Ken 2009]
Names used in Taiwanofungus camphoratus: dehydroascorbate reductase [Ken 2009]
Protein in Malpighia glabra: E2RWY6 [Eltelib 2011]
Names used in Malpighia glabra: dehydroascorbate reductase [Eltelib 2011]; DHAR [Eltelib 2011]
Protein in Brachypodium distachyon / Pinus taeda: studied in [Zhang 2015]
Names used in Brachypodium distachyon / Pinus taeda: dehydroascorbate reductase [Zhang 2015]; DHAR1 (isoform) [Zhang 2015]; DHAR2 (isoform) [Zhang 2015]
Protein in Sus scrofa: studied in [Washburn 1999]
Protein in Nicotiana tabacum: studied in [Chen 2006]; DHAR (Q84UH4) (xanthi-nc tobacco) [Kiraly 2008]
Names used in Nicotiana tabacum: dehydroascorbate reductase [Chen 2006, Kiraly 2008]; DHAR [Chen 2006, Kiraly 2008]
Protein in Dioscorea japonica: studied in [Xue 2015]
Names used in Dioscorea japonica: dehydroascorbate reductase [Xue 2015]; DHA reductase [Xue 2015]; dioscorin [Xue 2015]
Protein in Jatropha curcas: DHAR (R9QAK3) [Chang 2017a]
Names used in Jatropha curcas: dehydroascorbate reductase [Chang 2017a]; DHAR [Chang 2017a]; GSTO [Chang 2017a]
Protein in Nicotiana benthamiana: studied in [Dell'Aglio 2020]
Names used in Nicotiana benthamiana: dehydroascorbate reductase [Dell'Aglio 2020]; DHA reductase [Dell'Aglio 2020]; DHAR [Dell'Aglio 2020]
Protein in Cavia porcellus: studied in [Grimble 1968]
Protein in Brassica rapa: studied in [Shin 2013]
Names used in Brassica rapa: dehydroascorbate reductase [Shin 2013]; DHAR [Shin 2013]
Protein in Cucumis sativus: studied in [Song 2005]
Names used in Cucumis sativus: dehydroascorbate reductase [Song 2005]; DHAR [Song 2005]
Protein in Prunus sp.: hybrids P3605 (Prunus amygdalus L. 'Garfi' x Prunus persica L. 'Nemared'), 8-9 (P. cerasifera L. 'P2980' x 'P3605'), 7-7 (Prunus cerasifera L. 'P2175' x Prunus davidiana L.) and 6-5 (Prunus cerasifera L. 'P2175' x Prunus amygdalus L. 'Garfi') [Sofo 2005]
Names used in Prunus sp.: dehydroascorbate reductase [Sofo 2005]; DHAR [Sofo 2005]
Protein in Panax ginseng: studied in [Ali 2005]
Names used in Panax ginseng: dehydroascorbate reductase [Ali 2005]; DHAR [Ali 2005]
Protein in Panax quinquefolius: studied in [Ali 2005]
Names used in Panax quinquefolius: dehydroascorbate reductase [Ali 2005]; DHAR [Ali 2005]
Protein in Medicago sativa: alfalfa [Igamberdiev 2006]
Names used in Medicago sativa: dehydroascorbate reductase [Igamberdiev 2006]; DHAR [Igamberdiev 2006]
Protein in Lupinus luteus: Lupinus luteus L. cv. Juno [Garnczarska 2005]
Names used in Lupinus luteus: dehydroascorbate reductase [Garnczarska 2005]; DHAR [Garnczarska 2005]

References:
[Grimble 1968] Grimble, R.F.; Hughes, R.E. The glutathione: dehydroascorbate oxidoreductase activity of guinea-pigs from two different age groups (1968), Life Sci., 7, 383-386.
[Washburn 1999] Washburn, M.P.; Wells, W.W. The catalytic mechanism of the glutathione-dependent dehydroascorbate reductase activity of thioltransferase (glutaredoxin) (1999), Biochemistry, 38, 268-274.
[Chen 2006] Chen, Z.; Gallie, D.R. Dehydroascorbate reductase affects leaf growth, development, and function (2006), Plant Physiol., 142, 775-787.
[Song 2005] Song, X.S.; Hu, W.H.; Mao, W.H.; Ogweno, J.O.; Zhou, Y.H.; Yu, J.Q. Response of ascorbate peroxidase isoenzymes and ascorbate regeneration system to abiotic stresses in Cucumis sativus L (2005), Plant Physiol. Biochem., 43, 1082-1088.
[Garnczarska 2005] Garnczarska, M. Response of the ascorbate-glutathione cycle to re-aeration following hypoxia in lupine roots (2005), Plant Physiol. Biochem., 43, 583-590.
[Sofo 2005] Sofo, A.; Tuzio, A.C.; Dichio, B.; Xiloyannis, C. Influence of water deficit and rewatering on the components of the ascorbate-glutathione cycle in four interspecific Prunus hybrids (2005), Plant Sci., 169, 403-412.
[Ali 2005] Ali, M.B.; Yu, K.; Hahn, E.; Paek, K. Differential responses of anti-oxidants enzymes, lipoxygenase activity, ascorbate content and the production of saponins in tissue cultured root of mountain Panax ginseng C.A. Mayer and Panax quinquefolium L. in bioreactor subjected to methyl jasmonate stress. (2005), Plant Sci., 169, 83-92.
[Igamberdiev 2006] Igamberdiev, A.U.; Stoimenova, M.; Seregelyes, C.; Hill, R.D. Class-1 hemoglobin and antioxidant metabolism in alfalfa roots (2006), Planta, 223, 1041-1046.
[Ken 2009] Ken, C.F.; Lin, C.Y.; Jiang, Y.C.; Wen, L.; Lin, C.T. Cloning, expression, and characterization of an enzyme possessing both glutaredoxin and dehydroascorbate reductase activity from Taiwanofungus camphorata (2009), J. Agric. Food Chem., 57, 10357-10362.
[Kiraly 2008] Kiraly, L.; Hafez, Y.M.; Fodor, J.; Kiraly, Z. Suppression of tobacco mosaic virus-induced hypersensitive-type necrotization in tobacco at high temperature is associated with downregulation of NADPH oxidase and superoxide and stimulation of dehydroascorbate reductase (2008), J. Gen. Virol., 89, 799-808.
[Eltelib 2011] Eltelib, H.A.; Badejo, A.A.; Fujikawa, Y.; Esaka, M. Gene expression of monodehydroascorbate reductase and dehydroascorbate reductase during fruit ripening and in response to environmental stresses in acerola (Malpighia glabra) (2011), J. Plant Physiol., 168, 619-627.
[Chang 2017a] Chang, L.; Sun, H.; Yang, H.; Wang, X.; Su, Z.; Chen, F.; Wei, W. Over-expression of dehydroascorbate reductase enhances oxidative stress tolerance in tobacco (2017), Electron. J. Biotechnol., 25, 1-8 .
[Shin 2013] Shin, S.Y.; Kim, M.H.; Kim, Y.H.; Park, H.M.; Yoon, H.S. Co-expression of monodehydroascorbate reductase and dehydroascorbate reductase from Brassica rapa effectively confers tolerance to freezing-induced oxidative stress (2013), Mol. Cells, 36, 304-315 .
[Xue 2015] Xue, Y.; Miyakawa, T.; Nakamura, A.; Hatano, K.; Sawano, Y.; Tanokura, M. Yam tuber storage protein reduces plant oxidants using the coupled reactions as carbonic anhydrase and dehydroascorbate reductase (2015), Mol. Plant, 8, 1115-1118 .
[Zhang 2015] Zhang, Y.J.; Wang, W.; Yang, H.L.; Li, Y.; Kang, X.Y.; Wang, X.R.; Yang, Z.L. Molecular Properties and functional divergence of the dehydroascorbate reductase gene family in lower and higher plants (2015), PLoS ONE, 10, e0145038 .
[Ding 2020] Ding, H.; Wang, B.; Han, Y.; Li, S. The pivotal function of dehydroascorbate reductase in glutathione homeostasis in plants (2020), J. Exp. Bot., 71, 3405-3416 .
[Dell'Aglio 2020] Dell'Aglio, L.; Mhamdi, A. What are the roles for dehydroascorbate reductases and glutathione in sustaining ascorbate accumulation? (2020), Plant Physiol., 183, 11-12 .